Cst7 (MGI:MGI:1298217)
Organism: Mus musculus
Type: Gene Ontology causal activity model

Annotated activities:
- Cst7 has cysteine-type endopeptidase inhibitor activity; occurs in microglial cell [PMID 28251676]
- Cst7 acts causally upstream of or within obsolete inhibition of cysteine-type endopeptidase activity (occurs in microglial cell) [PMID 28251676]
- Cst7 acts causally upstream of or within negative regulation of microglial cell activation [PMID 28251676]
- Cst7 acts causally upstream of or within positive regulation of myelination [PMID 28251676]
Other statements:
- Cst7 (located in cytoplasm) [PMID 28251676]
- Cst7 (located in extracellular region) [PMID 28178353]